Pathway: glycine biosynthesis
Organism: Ruthia magnifica subsp. Calyptogena magnifica

Class: Amino-acid biosynthesis

Sub-pathway: glycine from L-serine
Step 1 of 1: Serine hydroxymethyltransferase, gene glyA (Rmag_0632), UniProt A1AWS2, EC 2.1.2.1
  (6R)-5,10-methylene-5,6,7,8-tetrahydrofolate + glycine + H2O = (6S)-5,6,7,8-tetrahydrofolate + L-serine [RHEA:15481]
  Cofactors: pyridoxal 5'-phosphate
  Location: Cytoplasm
  Evidence for the pathway: by sequence model
